Glutamate Metabolism and HIV-Associated Neurocognitive Disorders
Glutamate Metabolism and HIV-Associated Neurocognitive Disorders. Fabián J. Vázquez-Santiago, et al. J Neurovirol. ;20(4):315-331. PMC4098898, F2

Intracellular glutamate is converted to glutamine in astrocytes and is exported to the extracellular space. Glutamine enters glutamatergic neurons as a precursor for the generation of the neuronal glutamate pool, by intracellular neuronal glutaminase (GLS). Glutamate is then released into the post-synaptic cleft. Extracellular glutamate secreted from neurons and/or glia activates NMDA receptors and increase intracellular Ca2+ levels to evoke excitatory functions (EPSP). Glutamate transporters (EAAT-1 and EAAT-2) found in the plasma membranes of glial cells mobilize excess glutamate from the extracellular space into the cell interior. Glutamate may be then metabolically fated for either glutathione synthesis (GSH) for antioxidant function, or deaminated to produce the tricarboxylic acid cycle intermediate: α-ketoglutarate. In the astrocyte, glutamate can be converted to glutamine by the action of the enzyme glutamine synthetase (GS). Several cellular- and viral-derived soluble factors modulate the glutamate-glutamine balance by altering protein expression patterns, catalytic enzyme activity, and transcriptional and translational regulation in astrocytes, microglia and neurons. HIV-1 infection in monocyte-derived macrophages (MDM), microglia and astrocytes increases production and secretion of pro-inflammatory mediators: TNF-α, IL-1β, IFN-α, and IFN-γ. HIV-1 viral proteins gp120 and Tat are secreted and further evoke the upregulation of inflammatory cytokines, the generation of reactive oxygen/nitrogen species (ROS/RNS), and the activation of transcription and signaling factors NF-κB, JNK/STAT-1, ERK1/2, and PI3 to promote neurotoxicity. TNF-α promotes Ca2+-mediated caspase-dependent apoptosis via NF-κB activation and phosphorylation of STAT-1 which subsequently leads to nuclear translocation and transcription. Tat and gp120 promote STAT-1 phosphorylation. HIV-1 infection, gp120, TNF-α, and MIP-2γ downregulate EAAT-2 expression and activity and prevent excess glutamate removal. IFN-α and HIV-1 infection in MDM and microglia promote release of mitochondrial-bound GLS into the cytosol and extracellular space where it can further catalyze glutamine to generate elevated levels of glutamate. Stimulation of iNOS by either, TNF-α, HIV-1 infection or gp120 and generation of high nitric oxide levels (ONOO-) diminishes GS expression and activity thus preventing conversion of glutamate to non-toxic glutamine. Furthermore, involvement of the CXCR4 axis in the neuropathology of HIV-1, triggered by SDF-1 or gp120 binding may further potentiate glutamate-evoked toxicity via ERK1/2 signaling pathway. Failure of these mechanisms leads to sustained neuronal NMDAR activation, Ca2+ -mediated signaling and ultimately inflammation and cell death.

Text mining of the figure suggests these Homo sapiens genes: CXCR4, STAT1, PI3, IL16
